A KEGG ortholog group

## Pathways
* Spliceosome (map03040)
* Amyotrophic lateral sclerosis (map05014)
* Herpes simplex virus 1 infection (map05168)

## Functional classification
* KEGG Orthology (KO) > Brite Hierarchies > Protein families: genetic information processing > Spliceosome
* Spliceosome > Common components > Common spliceosomal components > SR proteins

This ortholog is serine/arginine-rich splicing factor 3.
KEGG ortholog K12892
Symbol: SRSF3, SFRS3

## Genes in model organisms
* Homo sapiens (human): SRSF3
* Mus musculus (house mouse): Srsf3
* Rattus norvegicus (rat): 100910660, Srsf3
* Danio rerio (zebrafish): srsf3b, srsf3a

## References
* Hautbergue GM et al. Mutually exclusive interactions drive handover of mRNA from export adaptors to TAP. Proc Natl Acad Sci U S A 105:5154-9 (2008) doi:10.1073/pnas.0709167105
* Ayane M et al. A differentially expressed murine RNA encoding a protein with similarities to two types of nucleic acid binding motifs. Nucleic Acids Res 19:1273-8 (1991) PMID:2030943
